Proposed model
p63 is a key regulator of iRHOM2 signalling in the keratinocyte stress response. Paola Arcidiacono, et al. Nat Commun. 2018;9:1021. PMC5844915, F7

Proposed model. Model illustrating the regulation of iRHOM2–p63 pathway under normal and hyperproliferative states

Possible Homo sapiens genes, matched automatically to the figure's text: CYGB, ADAM17, RHBDF2
